MNXR203078: reaction in the MetaNetX namespace

Reaction: sungeidine A (MNXM1402403) + H(+) (MNXM1) + sulfate (MNXM58) = sulfosungeidine F (MNXM1411117)
Mass and charge balanced.

The same reaction in each source database:
- Rhea 79731: sulfosungeidine F = sungeidine A + sulfate + H(+)
